Reaction: ferrocytochrome c2:oxygen oxidoreductase
KEGG reaction R00082

Equation
Oxygen + 4 Ferrocytochrome c2 <=> 4 Ferricytochrome c2 + 2 H2O

Compounds
H2O (C00001, H2O)
Oxygen (C00007, O2)
Ferricytochrome c2 (C00997)
Ferrocytochrome c2 (C01000)

Enzymes
cytochrome-c oxidase (EC 7.1.1.9)
1.9.6.1 nitrate reductase (cytochrome) (EC 1.7.2.1)
